Lipoteichoic acid biosynthesis in Streptococcus pyogenes serotype M3 (strain ATCC BAA-595 / MGAS315)

Class: Cell wall biogenesis

Member: D-alanine--D-alanyl carrier protein ligase, gene dltA (SpyM3_0994), UniProt P0DA64, EC 6.2.1.54
  holo-[D-alanyl-carrier protein] + D-alanine + ATP = D-alanyl-[D-alanyl-carrier protein] + AMP + diphosphate [RHEA:55132]
  Location: Cytoplasm
  Evidence for the pathway: by sequence model
Member: D-alanyl carrier protein, gene dltC (SpyM3_0992), UniProt P0DA66
  Location: Cytoplasm
  Function: Carrier protein involved in the D-alanylation of lipoteichoic acid (LTA). The loading of thioester-linked D-alanine onto DltC is catalyzed by D-alanine--D-alanyl carrier protein ligase DltA. The DltC-carried D-alanyl group is further transferred to cell membrane phosphatidylglycerol (PG) by forming an ester bond, probably catalyzed by DltD. D-alanylation of LTA plays an important role in modulating the properties of the cell wall in Gram-positive bacteria, influencing the net charge of the cell wall.
  Evidence for the pathway: by sequence model
